a 5'-(5'-triphosphoguanosine)-AmACA-[mRNA] (cpd48739) in ModelSEED biochemistry

formula C50H58N23O38P7R, charge -7; SMILES *P(=O)([O-])O[C@H]1[C@@H](O)[C@H](n2cnc3c(N)ncnc32)O[C@@H]1COP(=O)([O-])O[C@H]1[C@@H](O)[C@H](n2ccc(N)nc2=O)O[C@@H]1COP(=O)([O-])O[C@H]1[C@@H](O)[C@H](n2cnc3c(N)ncnc32)O[C@@H]1COP(=O)([O-])O[C@H]1[C@@H](OC)[C@H](n2cnc3c(N)ncnc32)O[C@@H]1COP(=O)([O-])OP(=O)([O-])OP(=O)([O-])OC[C@H]1O[C@@H](n2cnc3c(=O)[nH]c(N)nc32)[C@H](O)[C@@H]1O

Synonyms: a 5'-(5'-triphosphoguanosine)-(2'-O-methyladenosine)-ACA-[mRNA]

MetaCyc G5-pppAmACA-mRNAs

Formed in:
- S-Adenosyl-L-methionine + a 5'-(5'-triphosphoguanosine)-AACA-[mRNA] <=> S-Adenosyl-homocysteine + H+ + a 5'-(5'-triphosphoguanosine)-AmACA-[mRNA] (rxn60592)
Consumed in:
- S-Adenosyl-L-methionine + a 5'-(5'-triphosphoguanosine)-AmACA-[mRNA] <=> S-Adenosyl-homocysteine (rxn58361)